Density-dependent STING-induced IFN-λ2/3 signaling regulates epithelial barrier integrity, permeability and polarization
Basal IFN-λ2/3 expression mediates tight junction formation in human epithelial cells. Yagmur Keser, et al. EMBO J. 2025 Oct;44(20). PMC12528397, F7

Top panel: At high density, cGAS-STING pathway activation by mtDNA induces basal IFN-λ2/3 expression via TBK1-IRF3 axis. Secreted IFN-λ2/3 binds its heterodimeric receptor (IFNLR/IL10RB) and initiates JAK/STAT-dependent ISG expression. IFN-λ2/3-driven ISGs decrease CLDN2 expression, which promotes the epithelial barrier integrity. Bottom left panel: At low density Hippo pathway component YAP acts as a negative regulator of IFN-λ2/3 signaling by inhibiting TBK1 activation. This leads to lack of IFN-λ2/3 induction. Bottom right panel: Without STING-induced IFN-λ2/3 signaling, cells fail to establish intact barrier due to upregulated CLDN2 level, which causes the mislocalization and dysregulation of tight junctions (TJs). Source data are available online for this figure

Text mining of the figure suggests these Homo sapiens genes: IL10RB, MST1, CGAS, LATS2, LATS1, TBK1, IRF3, STAT1, STAT2, IRF9, IFNA2, CLDN2
